Myo10 (MGI:MGI:107716)
Organism: Mus musculus
Type: Gene Ontology causal activity model

Annotated activities:
- Myo10 has actin filament binding [sequence orthology: GO_REF:0000008]
- Myo10 acts causally upstream of or within cell motility [curator inference: PMID 16371656]
- Myo10 acts causally upstream of or within positive regulation of cell-cell adhesion [genetic interaction: PMID 20439720]
- Myo10 has spectrin binding [sequence orthology: PMID 23704327]
Other statements:
- Myo10 (located in filopodium (part of neuron)) [direct assay: PMID 16371656]
- Myo10 (located in lamellipodium) [sequence orthology: GO_REF:0000008]
- Myo10 (located in neuron projection (part of neuron)) [direct assay: PMID 16371656]
- Myo10 (located in neuronal cell body (part of neuron)) [direct assay: PMID 16371656]
- Myo10 (located in ruffle) [sequence orthology: GO_REF:0000008]